Category: Hypotrichosis Simplex of Scalp
Organism: Homo sapiens
Source: DisGeNet, disease

Members (2):
CDSN, KRT74